MNXR129794: reaction in the MetaNetX namespace

Reaction: (R)-2-Chloro-1-phenylethanol (MNXM165330) = H(+) (MNXM1) + (S)-styrene oxide (MNXM2034) + chloride (MNXM735978)
Mass and charge balanced.
Compounds:
- (R)-2-Chloro-1-phenylethanol (MNXM165330; sabiorkM:25471), C8H9ClO, charge 0, SMILES O[C@@H](CCl)C1=CC=CC=C1
- H(+) (MNXM1; mnx:PROTON), H, charge 1, SMILES [H+]
- (S)-styrene oxide (MNXM2034; chebi:51014), C8H8O, charge 0, SMILES C1=CC=C([C@H]2CO2)C=C1
- chloride (MNXM735978; chebi:17996), Cl, charge -1, SMILES [Cl-]
EC numbers: 3.8.1

The same reaction in each source database:
- SABIO-RK 10520: (R)-2-Chloro-1-phenylethanol = HCl + Styrene oxide
